FPL 55712
Rattus norvegicus, Comparative Toxicogenomics Database, MeSH C006312

FPL 55712 results in decreased activity of protein:
- Alox5 (PMID 2724698)
